Potential functions of Gcs1p during sporulation
The Arf-GTPase-Activating Protein Gcs1p Is Essential for Sporulation and Regulates the Phospholipase D Spo14p. Jaime E. Connolly, et al. Eukaryot Cell. 2006 Jan;5(1):112-124. PMC1360266, F6

Potential functions of Gcs1p during sporulation. Gcs1p is involved in multiple steps of membrane trafficking during sporulation. Gcs1p may aid in the transport of vesicles from the Golgi and/or in vesicle fusion at the site of prospore membrane synthesis. The interrupted arrow indicates that Gcs1p stimulation of Spo14p is most likely indirect. Additionally, Gcs1p functions in endosome-to-vacuole trafficking. Whether this pathway contributes to the sporulation process is uncertain, as indicated by the dashed arrow and question mark.
